Organism: Clostridium acetobutylicum (strain ATCC 824 / DSM 792 / JCM 1419 / IAM 19013 / LMG 5710 / NBRC 13948 / NRRL B-527 / VKM B-1787 / 2291 / W)

Member: Elongation factor P, gene efp (CA_C2094), UniProt Q97HB8
  Location: Cytoplasm
  Function: Involved in peptide bond synthesis. Stimulates efficient translation and peptide-bond synthesis on native or reconstituted 70S ribosomes in vitro. Probably functions indirectly by altering the affinity of the ribosome for aminoacyl-tRNA, thus increasing their reactivity as acceptors for peptidyl transferase.
  Evidence for the pathway: by sequence model

Pathway: polypeptide chain elongation (protein biosynthesis) in Clostridium acetobutylicum (strain ATCC 824 / DSM 792 / JCM 1419 / IAM 19013 / LMG 5710 / NBRC 13948 / NRRL B-527 / VKM B-1787 / 2291 / W).
